Organism: Saccharomyces cerevisiae S288C
Source: CYC2008 curated catalogue

Subunits:
DLS1
DPB4
ISW2
ITC1

Method: Affinity Capture-Western
References: PMID 14673157

Complex: chromatin accessibility complex